Organism: Thermotogales
Source: RegPrecise 3
Regulator type: Transcription factor
Regulation mode: repressor
Genomes: Thermotoga sp. RQ2 (6 genes); Thermotoga naphthophila RKU-10 (6 genes)
Most common sites: ATCACAATATGTCATAATCAATCATAAAGCGATCACAA, ATCATAATACGTCATAATCAGTCATGAACCGATCACAA

Regulated gene orthologs, most conserved first:
- fruR (Predicted regulator of fructose utilization, DeoR family): 2 of 2 genomes (TRQ2_0642, Tnap_0927)
- fruK (1-phosphofructokinase (EC 2.7.1.56)): 2 of 2 genomes (TRQ2_0641, Tnap_0928)
- fruB (PTS system, fructose-specific IIA component (EC 2.7.1.69)): 2 of 2 genomes (TRQ2_0640, Tnap_0929)
- fruA (PTS system, fructose-specific IIB component (EC 2.7.1.69) / PTS system, fructose-specific IIC component (EC 2.7.1.69)): 2 of 2 genomes (TRQ2_0639, Tnap_0930)
- ptsH (Phosphotransferase system, phosphocarrier protein HPr): 2 of 2 genomes (TRQ2_0638, Tnap_0931)
- ptsI (Phosphoenolpyruvate-protein phosphotransferase of PTS system (EC 2.7.3.9)): 2 of 2 genomes (TRQ2_0637, Tnap_0932)

Regulog: FruR - Thermotogales
Biological process: Fructose utilization
Effector: Fructose-1-phosphate
Regulator family: DeoR
